Possible Homo sapiens genes, matched automatically to the figure's text: ID2, ZAP70, CD4, CXCL10, CXCR5, STAT3, ICOS, SELL, CCR7, SAMHD1, RUNX3, IL6ST, NFATC1, RORA, CAMK4, STAT4, CXCR4, IL21, FOXP3, IFNG, DUSP4, IL21R, CDH2, ID3

Caption: A) Bar graph showing the average fold change in gene expression between R and NR for CD4 T cells (top), pTfh (middle), and non-pTfh (bottom) using ANOVA p-value <0.05 and fold change >1.5 as cutoffs. Red bars correspond to gene expression that was higher in R compared to NR and Green bars indicate higher gene expression in NR compared to R. B) Gene networks were generated using Ingenuity Pathway Analysis (IPA) software and combined DEGs from the 3 cell types in (A) as input. Colors in the network are defined as follows: red indicates up-regulation in R vs NR, green indicates up-regulation in NR vs R, and white indicates the molecule was added from the Ingenuity Knowledge Base. Solid lines indicate direct interaction and dashed lines indicate indirect interaction. C) The top 5 upstream regulators were determined using IPA software and combined DEGs from the 3 cell types in (A) as input. The overlap p-values show statistically significant overlap by Fisher’s exact test between dataset genes and the genes that are known to be regulated by a particular molecule.
Paper: Induction of IL-21 in Peripheral T Follicular Helper cells is Indicator of Influenza Vaccine Response in Previously Vaccinated HIV-Infected Pediatric Cohort. Lesley R. de Armas, et al. J Immunol. ;198(5):1995-2005. PMC5322168, F5
Pathway figure: Induction of IL-21 in Peripheral T Follicular Helper cells is Indicator of Influenza Vaccine Response in Previously Vaccinated HIV-Infected Pediatric Cohort
